Pathway figure: GLP-1 targets and regulates insulin, controlling blood glucose
Paper: Focus on Glucagon-like Peptide-1 Target: Drugs Approved or Designed to Treat Obesity. Jiahua Zhang, et al. Int J Mol Sci. 2025 Feb;26(4). PMC11855704, F5
Automatic matches of the figure's words to Homo sapiens gene names (unchecked): ATP8A2, PRKAR1A, PRKAR1B, PRKAR2A, PRKAR2B, PRKACA, PRKACB, PRKACG, HSPG2, PLCE1, PLCZ1, PLCB1, PLCB2, PLCB3, PLCB4, PLCD1, PLCD3, PLCD4, PLCG1, PLCG2, LRPAP1, WDTC1, IL6, GLP1R, ADCY1, ADCY2, ADCY3, ADCY4, ADCY5, ADCY6, ADCY7, ADCY8, ADCY9, ADCY10, GCG, ZGLP1, CAMP

Caption: GLP-1 targets and regulates insulin, controlling blood glucose. Notes: GLP-1 can actvate adenylate cyclase (AC) after binding with GLP-1R, and the activated AC will stimulate the conversion of ATP to cyclic adenosine phosphate (cAMP) and increase the concentration of cAMP. cAMP further activates protein kinase A (PKA) and guanine nucleotide exchange factor (Epac2). On the one hand, the activated PKA can close the ATP-dependent K+ channel and depolarize the cell membrane; on the other hand, it can activate the voltage-dependent Ca2+ channel to make Ca2+ flow in and generate an action potential. PKA can also promote Ca2+ release by activating inositol triphosphate (IP3). Activated Epac2 can further activate Ras protein 1(Rap1) and phospholipase C (PLC), thereby activating the IP3 and diacylglycerol (DAG) pathways and promoting Ca2+ release. All of these pathways lead to an increase in intracellular Ca2+ concentration, which promotes mitochondrial synthesis of ATP, allowing insulin particles to be released into the bloodstream
